Organism: Limosilactobacillus reuteri (strain DSM 20016) (Lactobacillus reuteri)

Sub-pathway: S-adenosyl-L-methionine from L-methionine
Step 1 of 1: S-adenosylmethionine synthase, gene metK (Lreu_1296), UniProt A5VL29, EC 2.5.1.6
  L-methionine + ATP + H2O = S-adenosyl-L-methionine + phosphate + diphosphate [RHEA:21080]
  Cofactors: Mg(2+), K(+)
  Location: Cytoplasm
  Function: Catalyzes the formation of S-adenosylmethionine (AdoMet) from methionine and ATP. The overall synthetic reaction is composed of two sequential steps, AdoMet formation and the subsequent tripolyphosphate hydrolysis which occurs prior to release of AdoMet from the enzyme.
  Evidence for the pathway: by sequence model

Pathway: S-adenosyl-L-methionine biosynthesis (amino-acid biosynthesis) in Limosilactobacillus reuteri (strain DSM 20016) (Lactobacillus reuteri).
